Valine, leucine and isoleucine degradation in Pseudomonas aeruginosa UCBPP-PA14
Subsystem of Pseudomonas aeruginosa UCBPP-PA14 (BioModels MODEL2106110001), a genome-scale metabolic model of Pseudomonas aeruginosa UCBPP-PA14. It holds 17 reactions and 19 genes.

1. MBCOAi (rxn02866), EC 1.3.99.10, 1.3.99.3
   FAD + Isovaleryl-CoA => FADH2 + Dimethylacryloyl-CoA  (cytosol)
   Genes: gnyD [PA14_38440]
   Note: *JAB 06/23/14 - reaction direction checked; JAB 01/28/14 - reaction bounds appeared to be set opposite formula directionality

2. MCCC (rxn02889), EC 6.4.1.4
   ATP + H2CO3 + Dimethylacryloyl-CoA <=> ADP + Phosphate + H+ + 3-Methylglutaconyl-CoA  (cytosol)
   Genes: gnyB [PA14_38460] and gnyA [PA14_38480]

3. MGCH (rxn01504), EC 4.2.1.18
   HMG-CoA <=> H2O + 3-Methylglutaconyl-CoA  (cytosol)
   Genes: gnyH [PA14_38470]

4. 3 hydroxyisobutyrate dehydrogenase (rxn01480), EC 1.1.1.31, 1.1.1.35
   NAD + 3-Hydroxyisobutyrate <=> NADH + H+ + 3-Oxo-2-methylpropanoate  (cytosol)
   Genes: mmsB [PA14_18140] or PA14_54670 or PA14_36270

5. ACOADH1 (rxn02270), EC 1.3.8.7, 1.3.99.3
   FAD + 2-Methylbutyryl-CoA => FADH2 + Tiglyl-CoA  (cytosol)
   Genes: PA14_52900
   Note: *JAB 01/28/14 - reaction bounds appeared to be set opposite formula directionality

6. ECOAH9ir (rxn02934), EC 4.2.1.17
   2-methyl-3-hydroxy-butyryl-CoA <=> H2O + Tiglyl-CoA  (cytosol)
   Genes: PA14_54660

7. HACD9 (rxn02933), EC 1.1.1.178, 1.1.1.35
   NAD + 2-methyl-3-hydroxy-butyryl-CoA <=> NADH + H+ + 2-Methylacetoacetyl-CoA  (cytosol)
   Genes: fabB [PA14_43690]

8. MACCOAT (rxn00676), EC 2.3.1.16, 2.3.1.9
   Acetyl-CoA + Propionyl-CoA <=> CoA + 2-Methylacetoacetyl-CoA  (cytosol)
   Genes: PA14_42090

9. Leucine transaminase (rxn00806), EC 2.6.1.42, 2.6.1.6, 2.6.1.67
   2-Oxoglutarate + L-Leucine <=> L-Glutamate + 4MOP  (cytosol)
   Genes: phhC [PA14_53010] or tyrB [PA14_23500] or ilvE [PA14_66260]

10. Isoleucine transaminase (rxn01575), EC 2.6.1.42
   2-Oxoglutarate + L-Isoleucine <=> L-Glutamate + 3MOP  (cytosol)
   Genes: ilvE [PA14_66260]

11. Valine transaminase (rxn00903), EC 2.6.1.42, 2.6.1.6
   2-Oxoglutarate + L-Valine <=> L-Glutamate + 3-Methyl-2-oxobutanoate  (cytosol)
   Genes: ilvE [PA14_66260]

12. 3-Methyl-2-oxopentanoate:lipoamide oxidoreductase(decarboxylating and acceptor-2-methylpropanoylating) (rxn02950)
   H+ + Lipoamide + 3MOP => CO2 + S-(2-Methylbutanoyl)-dihydrolipoamide  (cytosol)
   Genes: bkdA1 [PA14_35530]
   Note: *ASB 03/25/14 - tentative subsystem assignment

13. S-(2-Methylbutanoyl)-dihydrolipoamide (rxn02271), EC 2.3.1.168
   Dihydrolipoamide + 2-Methylbutyryl-CoA <=> CoA + S-(2-Methylbutanoyl)-dihydrolipoamide  (cytosol)
   Genes: sucB [PA14_44000]

14. 3-methyl-2-oxobutanoate dehydrogenase (2-methylpropanoyl-transferring). (rxn01245)
   H+ + 4MOP + Lipoamide => CO2 + S-(3-Methylbutanoyl)-dihydrolipoamide  (cytosol)
   Genes: bkdA1 [PA14_35530]
   Note: *ASB 03/25/14 - tentative subsystem assignment

15. S-(3-Methylbutanoyl)-dihydrolipoamide (rxn02867), EC 2.3.1.168
   Dihydrolipoamide + Isovaleryl-CoA <=> CoA + S-(3-Methylbutanoyl)-dihydrolipoamide  (cytosol)
   Genes: sucB [PA14_44000]

16. 2-aceto-2-hydroxybutanoate synthase (rxn08043), EC 2.2.1.6
   Pyruvate + H+ + 2-Oxobutyrate => CO2 + 2-Aceto-2-hydroxybutanoate  (cytosol)
   Genes: ilvH [PA14_62150] and ilvI [PA14_62160]

17. acyl-CoA dehydrogenase (2-methylbutnoyl-CoA) (rxn02268), EC 1.3.99.2
   O2 + 2 2-Methylbutyryl-CoA => 2 H2O + 2 Tiglyl-CoA  (cytosol)
   Genes: PA14_66350